Organism: Homo sapiens

Complexes listed under this subunit:
1. [this subunit] x2 [PDB; PDB:3gv5, PDB:1t3n]

Subunit: POLI